# The P-type ATPase (P-ATPase) Superfamily (TC 3.A.3) (part 1 of 6)

Transporter Classification Database family. Class 3: Primary Active Transporters; subclass 3.A: P-P-bond-hydrolysis-driven transporters. Superfamily: P-type ATPase (P-ATPase) Superfamily. 266 transport systems.

3.A.3.1.1  Na+-, K+-ATPase (Na+ efflux; K+ uptake). Kinetic alterations due to a missense mutation in the alpha2 subunit cause familial hemiplegic migraine type 2 (Segall et al. 2004). Mutation in the γ-subunit causes renal hypomagnesemia, associated with hypocalciurea (Cairo et al., 2008). The Na/K-ATPase is an important signal transducer that not only interacts and regulates protein kinases, but also functions as a scaffold (Li and Xie, 2009). Capsazepine, a synthetic vanilloid, converts the Na, K-ATPase to a Na-ATPase (Mahmmoud, 2008a). There are alternative α- and β-subunits, α1, α2,... β1, β2,... in muscle which form α1β1, α1β2, α2β1 and α2β2, heterodimers, each with differing Na+ affinities (4-13mM) (Kristensen and Juel, 2010). α3 and β3 isoforms have also been identified. The γ-subunit is the same as TC# 1.A.27.2.1. Poulsen et al. (2010) have proposed a second ion conduction pathway in the C-terminal part of the ATPase. The two C-terminal tyrosines stabilize the occluded Na/K pump conformations containing Na or K ions (Vedovato and Gadsby, 2010). Na+, K+-ATPase mutations causing familial hemiplegic migraines type 2 (FHM2) inhibit phosphorylation (Schack et al., 2012). Salt, the vascular Na+/K+ ATPase and the endogenous glycosides, ouabain and marinobufagenin, play roles in systemic hypertension (Hauck and Frishman, 2012). Protein kinase A (PKA) phosphorylation of Ser936 (in the intracellular loop between transmembrane segments M8 and M9) opens an intracellular C-terminal water pathway leading to the third Na+-binding site (Poulsen et al., 2012). PKA-mediated phosphorylation regulates activity in vivo. Ser-938 is located (Einholm et al. 2016). E960 on the Na+-K+-ATPase and F28 on phospholemman (PLM) are critical for phospholemman (PLM) inhibition, but there is at least one additional site that is important for tethering PLM to the ATPase. Mutations in the Na+/K+-ATPase α3 subunit gene (ATP1A3) cause rapid-onset dystonia-parkinsonism, a rare movement disorder characterized by sudden onset of dystonic spasms and slow movements (Doğanli et al. 2013). The 3-d strcuture of the Na+-bound Na+,K+-ATPase at 4.3 Å resolution reveals the positions of the three Na+ ions (Nyblom et al. 2013). Mutations cause adrenal hypertension (Kopec et al. 2014) as well as alternating hemiplegia of childhood (AHC) and rapid-onset dystonia- parkinsonism (RDP) (Rosewich et al. 2014). Differences in the structures of the ouabain-, digonxin- and bufalin-bound enzyme have been reported (Laursen et al. 2015). ATPase inhibitors have been shown to be effective anti-cancer agents (Alevizopoulos et al. 2014). Cys45 in the β-subunit can be glutathionylated, regulating the activity of the enzyme (Garcia et al. 2015). ATP1A2 mutations play a role in migraine headaches (Friedrich et al. 2016). The beta2 subunit is essential for motor physiology in mammals, and in contrast to beta1 and beta3, beta2 stabilizes the Na+-occluded E1P state relative to the outward-open E2P state (Hilbers et al. 2016). Numerous transcription factors, hormones, growth factors, lipids, and extracellular stimuli as well as epigenetic signals modulate the transcription of Na,K-ATPase subunits (Li and Langhans 2015). Čechová et al. 2016 have identified two cytoplasmic pathways along the pairs of TMSs, TMS3/TMS7 or TM6S/TMS9 that allow hydration of the cation binding sites or transport of cations from/to the bulk medium. Dissipation of the transmembrane gradient of K+ and Na+ due to ouabain inhibition increases Ptgs2 and Nr4a1 transcription by increasing Ca2+ influx through L-type Ca2+ channels that, in turn, leads to CaMKII-mediated phosphorylation of CREB and calcineurin-mediated dephosphorylation of NFAT, respectively (Smolyaninova et al. 2017). ZMay play a role in the development of gastric adenocarcinomas (Wang et al. 2017). Mutations F785L and T618M give rise to familial rapid onset dystonia parkonsonism by distinct mechanisms (Rodacker et al. 2006). Reacts with methylglyoxal to inhibit its activity (Svrckova et al. 2017). Accumulation of beta-amyloid (Abeta) at the early stages of Alzheimer's disease is accompanied by reduction of Na,K-ATPase functional activity. Petrushanko et al. 2016 showed that monomeric Abeta(1-42) forms a tight (Kd of 3 mμM), enthalpy-driven equimolar complex with alpha1beta1 Na,K-ATPase. Complex formation results in dose-dependent inhibition of the enzyme hydrolytic activity. The binding site of Abeta(1-42) is localized in the "gap" between the α- and β-subunits of Na,K-ATPase, disrupting the enzyme functionality by preventing the subunits from shifting towards each other. Interaction of Na,K-ATPase with exogenous Abeta(1-42) leads to a pronounced decrease of the enzyme transport and hydrolytic activities and Src-kinase activation in neuroblastoma cells SH-SY5Y. This interaction allows regulation of Na,K-ATPase activity by short-term increases in the Abeta(1-42) level (Petrushanko et al. 2016). Two distinct phospholipids bind to two distinct sites on the ATPase, affecting activity and stability (Habeck et al. 2017). Five cysteinyl residues (C452, C456, C457, C577, and C656) serve as the cisplatin binding sites on the cytoplasmic loop connecting transmembrane helices 4 and 5 (Šeflová et al. 2018). Mutations can cause F/SHM with moderate penitrance (Prontera et al. 2018). Arginine substitution of a cysteine in transmembrane helix M8 converts the Na+,K+-ATPase to an electroneutral pump similar to the gastric H+,K+-ATPase (Holm et al. 2017). Early onset life-threatening epilepsy can be associated with ATP1A3 gene variants (Ishihara et al. 2019), and loss of Na/K pump function is the common feature of mutants that induce hyperaldosteronism (Meyer et al. 2019). Three Na+ sites are defined in the Na+-bound crystal structure of the Na+, K+-ATPase. Sites I and II overlap with two K+ sites in the K+-bound structure, whereas site III is unique and Na+ specific. A glutamine in transmembrane helix M8 (Q925) appears from the crystal structures to coordinate Na+ at site III, but does not contribute to K+ coordination at sites I and II. Nielsen et al. 2019 addressed the functional role of Q925 in the various conformational states of this-ATPase by examining the mutants Q925A/G/E/N/L/I/Y both enzymatically and electrophysiologically, thereby revealing their Na+ and K+ binding properties. Q925 substitutions had minor effects on Na+ binding from the intracellular side of the membrane, but mutations Q925A and Q925G increased the apparent Na+ affinity, but caused dramatic reductions of the binding of K+ as well as Na+ from the extracellular side of the membrane. Thus, an interaction between sites III and I and a possible gating function of Q925 in the release of Na+ at the extracellular side are supported (Nielsen et al. 2019). Caste-specific expression of the Na+/K+-ATPase occurs in the asian weaver ant, Oecophylla smaragdina (Sheeja et al. 2018).
Example: 3 component systems: Na+-, K+-ATPase from α, β, γ heterotrimer of Homo sapiens α1 (ATP1A1) (P05023) α2 (ATP1A2) (P50993) α3 (ATP1A3) (P13637) β1 (ATP1B1) (P05026) β2 (ATP1B2) (Q58I19) β3 (ATP1B3) (P54709) γ1 (ATP1G1) (P54710) [The alpha2 Na+/K+-ATPase isoform mediates LPS-induced neuroinflammation (Leite et al. 2020). Apical periodontitis induces changes on oxidative stress parameters and increases Na+/K+-ATPase activity in adult rats (Barcelos et al. 2020). Familial hemiplegic migraine type 2 can be due to a missense mutation (L425H) in ATP1A2 (Antonaci et al. 2021). Mutations in ATP1A3 and FXYD genes (TC# 1.A.27) can cause childhood-onset schizophrenia (Chaumette et al. 2020). The ATPase plays a role in cell adhesion, motility, and migration of cancer cells (Silva et al. 2021). TMS2 moves outward as Na+ is deoccluded from the E1 conformation (Young and Artigas 2021). Kinetic properties and crystal structures of the Na+,K+-ATPase in complex with cardiotonic steroids (CTS) has revealed differences between CTS subfamilies. Ladefoged et al. 2021 found beneficial effects of K+ on bufadienolide binding in contrast to the well-known antagonism between K+ and cardenolides. Bufadienolide binding is affected by (i) electrostatic attraction of the lactone ring by a cation and (ii) the ability of a cation to stabilize and "shape" the site constituted by transmembrane helices of the alpha-subunit (αM1-6). The latter effect was due to varying coordination patterns involving amino acid residues from helix bundles αM1-4 and αM5-10. Substituents on the steroid core of a bufadienolide add to and modify the cation effects (Ladefoged et al. 2021). The Na+-K+-ATPase functions in the developing hippocampus (Shao et al. 2021). CryoEM analyses of the Na+,K+-ATPase in the two E2P states with and without cardiotonic steroids has revealed mechanistic details (Kanai et al. 2022). A conserved ion-binding site tyrosine plays a role in ion selectivity of the Na+/K+ pump (Spontarelli et al. 2022). Essential roles of the Na+K+-ATPase in ischemic pathology provide a platform for the improvement in clinical research on ischemic stroke (Zhu et al. 2022). In intact live cells, the regulatory complex is composed of two alpha subunits associated with two beta subunits, decorated with two PLM regulatory subunits. Docking and molecular dynamics (MD) simulations generated a structural model of the complex. alpha-alpha subunit interactions support conformational coupling of the catalytic subunits, which may enhance the NKA turnover rate (Seflova et al. 2022). There is a phenotypic continuum of ATP1A3-related disorders (Vezyroglou et al. 2022). The Na+/K+-ATPase is central to the pathogenesis of neurological diseases such as alternating hemiplegia of childhood. This ATPase has 3 distinct ion binding sites I-III. Binding of Na+ at each site in the human alpha3 Na+/K+-ATPase can be resolved using extracellular Na+-mediated transient currents. When the ATPase is constrained to bind and release only Na+, three kinetic components: fast, medium, and slow, can be isolated, depending on the voltage step direction and the occlusion (or deocclusion) of each of the 3 Na+s. Patient-derived mutations of residues which coordinate Na+ at site III exclusively impact the slow component, demonstrating that site III is crucial for deocclusion and release of the first Na+ into the extracellular milieu (Moreno et al. 2022). The opening of ion channels in cardiomyocytes is regulated by the surface electric double layer of the cell membrane as revealed by studies with digoxin (Zhou et al. 2022). The effects of H2O2 on cys residues and other targets in the Na,K-ATPase have been discussed (Chkadua et al. 2022). The influence of the Na+/K+-ATPase on neurodegenerative diseases has been reviewed (Zhang et al. 2022). The presence of two oppositely directed transmembrane ion gradients (for Na+ and K+) is important for robust stabilization of cellular volume in human erythrocytes (Ataullakhanov et al. 2022). This ATPase plays important roles in neurodegenerative diseases (Zhang et al. 2022). Na/K-ATPase signaling tonically inhibits sodium reabsorption in the renal proximal tubule (Mukherji et al. 2023). Hypoxic stress-dependent regulation of Na,K-ATPase in ischemic heart disease has been reviewed (Baloglu 2023). Chronic testosterone deficiency increases late inward sodium current and promotes triggered activity in ventricular myocytes from aging male mice (Banga et al. 2023). Three dynamic lipid interaction sites in the plasma membrane Na+,K+-ATPase influence activity of the transporter (Mahato and Andersson 2023). Interaction of pumps and transporters positioned at distant biological membranes with various forms of energy transfer between them may result in hypoxic/reperfusion injury, different kinds of muscle fatigue, and nerve-glia interactions (Dimitrov 2023). Marinobufagenin (MBG) is a member of the bufadienolide family of compounds, which are natural cardiac glycosides found in a variety of animal species, including man, which have different physiological and biochemical functions but have a common action on the inhibition of the Na+/K+-ATPase. MBG acts as an endogenous cardiotonic steroid, and in the last decade, its role as a pathogenic factor in various human diseases has emerged (Carullo et al. 2023). A malfunctioning gene product is required for disease induction by ATP1A1 variants and that if a pathology is associated with protein-null variants, they may display low penetrance or high age of onset (Spontarelli et al. 2023). The Na,K-ATPase is a murzyme, facilitating thermodynamic equilibriums at the membrane-interface (Manoj et al. 2023). The Na+K+-ATPase is present in boar sperm HPM, and it changes during capacitation (Awda et al. 2023). Clinical features of CAPOS syndrome are caused by maternal ATP1A3 gene variation (Gao et al. 2024).Inositol hexakisphosphate kinase 1 (IP6K1), governs the degradation of Na+/K+-ATPase via an autoinhibitory domain of PI3K p85α (Jin et al. 2024). Two lysines in the transmembrane segments contribute to generate a pump with reduced stoichiometry (2 K+/1 Na+), allowing Artemia to maintain steeper Na+ gradients in hypersaline environments (Artigas et al. 2023). Na+/K+-ATPase participates in Ca2+-signaling transduction and neurotransmitter release by coordinating the ion gradient across the cell membrane. This ATPase works synergistically with ion channels to form a dynamic network of ion homeostatic regulation and affects cellular communication (Huang et al. 2024). Bufalin is a direct anticancer drug and a Na+/K+-ATPase inhibitor by forcing the Na+/Ca2+ exchanger to reverse its function, which transfers Ca2+ into the cytoplasm and ultimately causes Ca2+ overload-triggered pyroptosis (Li et al. 2024). Proximal tubule angiotensin II signaling regulates Na+ transporters in the mouse nephron (Nelson et al. 2021). Aquaporin and the Na+/K+-ATPase are expressed in gill and gut cells of the shrimp Palaemon argentinus, regulated by ecdysone (Foguesatto et al. 2024). Familial hemiplegic migraine (FHM) is a rare subtype of migraine with aura. Variants in calcium voltage-gated channel subunit alpha1 A (CACNA1A), ATPase Na+/K+ transporting subunit alpha 2 (ATP1A2), and sodium voltage-gated channel alpha subunit 1 (SCN1A) genes are associated with the development of FHM. Recent studies suggest that other genes may also have a significant role in the pathogenesis of FHM, including proline-rich transmembrane protein 2 (PRRT2; TC# 8.A.59.2.1) (Sottani et al. 2025). Na+-K+ ATPase alterations play roles in the development of heart failure (Dhalla et al. 2024). Synovialj oint cavitation is an energy-requiring osmoregulatory process involving the Na+,K+-ATPase that accrues a water-based fluid from interstitial and transcellular sources, and establishes a fluid-filled cavity in coordination with long bone development (Koyama et al. 2025). Alternating hemiplegia of childhood associated mutations in Atp1a3 reveal diverse neurological alterations in mice (Terrey et al. 2025). High-affinity ATP binding to the sodium-potassium pump has been documented (Middleton 2025). Palytoxin transforms the Na+,K+ pump into a cation channel (Kanai et al. 2025). Each half of the ion pathway comprises three segments, including a movable component that plays a pivotal role in translocating the bound cations by connecting the constant part to an appropriate inlet., Animals]
Substrates: sodium(1+), potassium(1+)
Proteins: ATP1A1 (P05023) - Sodium/potassium-transporting ATPase subunit alpha-1 - Homo sapiens (Human) - 8 TMS - Membrane / Multi-pass membrane protein; ATP1B1 (P05026) - Sodium/potassium-transporting ATPase subunit beta-1 - Homo sapiens (Human) - 1 TMS; ATP1A3 (P13637) - Sodium/potassium-transporting ATPase subunit alpha-3 - Homo sapiens (Human) - 8 TMS; ATP1A2 (P50993) - Sodium/potassium-transporting ATPase subunit alpha-2 - Homo sapiens (Human) - 10 TMS; ATP1B3 (P54709) - Sodium/potassium-transporting ATPase subunit beta-3 - Homo sapiens (Human) - 1 TMS - Membrane / Single-pass type II membrane protein; Q58I19 - Na+/K+ transporting ATPase beta 2 polypeptide - homo sapiens (Human) - 1 TMS
Structures: 3n23, 4hyt, 4xe5
OMIM: 182310, 128235, 182350, 182330, 104290, 182340, 602481, 601867
PMIDs: 2430951, 7536695, 14702039, 16710414, 15489334, 1970326, 3035563, 2891135, 1380674, 3036582, 14759258, 17081065, 18083107, 19413330, 19534553, 19690332, 2838329, 2834163, 3030810, 15260953, 3008098, 2559024, 2555225, 12754519, 19159218, 19349973, 2477373, 9872452, 2537767, 18669648, 12953268, 12539047, 15174025, 8798450, 9457675
Pfam: PF00689, PF00690, PF00122, PF00702, PF00287

3.A.3.1.2  H+-, K+-ATPase (gastric; H+ efflux; K+ uptake). Two H3O+ may be transported per ATP hydrolyzed. Howeve, a cryo-electron microscope structure suggests that 1 H+ and 1 K+ are transporter per ATP hydrolyzed, providing the energy needed to generate the one million fold H+ concentration gradient effected by this enzyme (Abe et al. 2012). The detailed mechanism has been discussed, and the roles of essential residues have been proposed (Shin et al. 2011). A number of inhibitors of acid secretion have been identified, and these are of pharmacological importance (Shin et al. 2011). The catalytic alpha subunit has ten transmembrane segments with a cluster of intramembranal carboxylic amino acids located in the middle of TMSs 4, 5, 6 and 8. The beta subunit has one TMS with the N terminus in the cytoplasm. The extracellular domain of the beta subunit contains six or seven N-linked glycosylation sites. N-glycosylation is important for enzyme assembly, maturation and sorting (Shin et al. 2009). The cryo-EM structure with bound BYK99, a high-affinity member of K+-competitive, imidazo[1,2-a]pyridine inhibitors, has been solved (Abe et al. 2017).
Example: Gastric H+-, K+-ATPase from Homo sapiens [Animals]
Substrates: potassium(1+), oxonium
Proteins: ATP4A (P20648) - Potassium-transporting ATPase alpha chain 1 - Homo sapiens (Human) - 7 TMS - Membrane / Multi-pass membrane protein; ATP4B (P51164) - Potassium-transporting ATPase subunit beta - Homo sapiens (Human) - 1 TMS - Membrane / Single-pass type II membrane protein
Structures: 3ixz
OMIM: 137216, 137217
PMIDs: 2160952, 2176086, 15057824, 3036582, 1656976, 15057823, 15489334, 9315713
Pfam: PF00689, PF00690, PF00122, PF09040, PF00702, PF00287

3.A.3.1.3  Na+-ATPase Marine algae Na+-ATPase (HANA) of Heterosigma akashiwo
Substrates: sodium(1+)
Protein: Q9SXK5 - HANA - Heterosigma akashiwo - 7 TMS - Endoplasmic reticulum membrane / Multi-pass membrane protein
PMIDs: 11248217
Pfam: PF00689, PF00690, PF00122, PF00702

3.A.3.1.4  Non-gastric H+-, K+- or NH4+-ATPase (Swarts et al., 2005; Worrell et al., 2008)
Example: H+-, K+ or NH4+-ATPase of Rattus norvegicus (P54708) [Animals]
Substrates: potassium(1+), hydron, ammonium
Protein: Atp12a (P54708) - Potassium-transporting ATPase alpha chain 2 - Rattus norvegicus (Rat) - 7 TMS - Membrane / Multi-pass membrane protein
PMIDs: 1320029, 9446555, 9872395
Pfam: PF00689, PF00690, PF00122, PF00702

3.A.3.1.5  Putative spirochete Na+, K+-ATPase, Lbi6 (1046 aas) (K. Hak & M.H. Saier)BacteriaLbi6 of Leptospira biflexa (B0SMV3)
Substrates: sodium(1+), potassium(1+)
Protein: B0SMV3 - Putative sodium/potassium-transporting ATPase - Leptospira biflexa serovar Patoc (strain Patoc 1 / ATCC 23582 / Paris) - 11 TMS - Cell inner membrane / Peripheral membrane protein
PMIDs: 18270594
Pfam: PF00689, PF00690, PF00122, PF00702, PF00359

3.A.3.1.6  Spiny dogfish Na+,K+-ATPase (3-d structure solved at 2.4 Å resolution, Shinoda et al., 2009). The α-subunit is 88% identical to the human Na+,K+ ATPase (TC# 3.A.3.1.1).
Example: Na+,K+-ATPase α, β, and γ subunits of Squalus acanthias α (1028aas; Q4H132) β (305aas; C4IX13) γ (94aas; Q70Q12) [Animals]
Substrates: sodium(1+), potassium(1+)
Proteins: C4IX13 - Sodium/potassium-transporting ATPase subunit beta-1 - Squalus acanthias (Spiny dogfish) - 1 TMS - Membrane / Single-pass type II membrane protein; Q4H132 - Na, K-ATPase alpha subunit - Squalus acanthias (Spiny dogfish) - 8 TMS - Cell membrane / Single-pass membrane protein; Q70Q12 - Phospholemman-like protein - Squalus acanthias (Spiny dogfish) - 1 TMS - Cell membrane / Single-pass membrane protein
Structures: 2ZXE, 3A3Y, 5AVQ, 5AVR, 5AVS, 5AVT, 5AVU, 5AVV, 5AVW, 5AVX, 5AVY, 5AVZ, 5AW0, 5AW1, 5AW2, 5AW3, 5AW4, 5AW5, 5AW6, 5AW7, 5AW8, 5AW9
PMIDs: 15919665, 12874284, 19458722
Pfam: PF00689, PF00690, PF00122, PF00702, PF02038, PF00287

3.A.3.1.7  H+/K+-ATPase α-subunit (1534aas) (Ramos et al., 2011)
Example: H+/K+ ATPase of Aspergillus oryzae (Q2U3D2) [Fungi]
Substrates: potassium(1+), hydron
Protein: Q2U3D2 - Na+/K+ ATPase - Aspergillus oryzae - 10 TMS
PMIDs: 16372010
Pfam: PF00689, PF00690, PF00122, PF00702

3.A.3.1.8  Putative Na+/K+-ATPase, Mhun_0636 (encoded in an operon with two half sized TrkA homologues, Mhun_0637 and Mhun_0638, that together may regulate the ATPase)
Example: Mhun_0636-8 of Methanospirillum hungatei Mhun_0636 (Q2FLJ9) Mhun_0637 (Q2FLJ8) Mhun_0638 (Q2FLJ6) [Archaea]
Substrates: sodium(1+), potassium(1+)
Proteins: MHUN_RS03360 (Q2FLJ8) - TrkA-N - Methanospirillum hungatei (strain JF-1 / DSM 864); MHUN_RS03365 (Q2FLJ6) - TrkA-N - Methanospirillum hungatei (strain JF-1 / DSM 864); MHUN_RS03355 (Q2FLJ9) - ATPase, E1-E2 type - Methanospirillum hungatei (strain JF-1 / DSM 864) - 10 TMS
Pfam: PF02080, PF02254, PF00689, PF00690, PF00122, PF00702

3.A.3.1.9  Ouabain-insensitive K+-independent Na+-ATPase ɑ-subunit, AtnA; very similar to the human ɑ-1 chain of the Na+,K+-ATPase (3.A.3.1.1) (Rocafull et al., 2011).
Example: AtnA of Cavia porcellus (B3SI05) [Animals]
Substrates: sodium(1+)
Protein: B3SI05 - Ouabain-insensitive sodium-ATPase alpha-subunit - Cavia porcellus (Guinea pig) - 2 TMS
PMIDs: 19900414
Pfam: PF00689, PF00122, PF00702

3.A.3.1.10  Putative archaeal Na+, K+ ATPase, Mac8 (encoded with methylcobalamin: coenzyme M methyltransferase; methanol-specific, a metal chaparone protein and an electron transfer protein) (Chan et al., 2010).
Example: Putative Na+/K+ ATPase of Methanosarcina acetivorans (Q8THY0) [Archaea]
Substrates: sodium(1+), potassium(1+)
Protein: MA_RS22895 (Q8THY0) - Sodium/potassium-transporting ATPase, alpha subunit - Methanosarcina acetivorans (strain ATCC 35395 / DSM 2834 / JCM 12185 / C2A) - 10 TMS
PMIDs: 11932238
Pfam: PF00689, PF00690, PF00122, PF00702

3.A.3.1.11  Na+,K+-ATPase α2 subunit, ATP1a2a or ATPA2A. Deficiency causes brain ventricle dilation and embryonic motility in zebra fish. Is essential for skeletal and heart muscle function (Doganli et al. 2012).
Example: ATPA2 of Danio rerio (Q90X34) [Animals]
Substrates: sodium(1+), potassium(1+)
Protein: Q90X34 - Na+/K+ ATPase alpha2 subunit - Danio rerio (Zebrafish) - 8 TMS

3.A.3.1.12  Na+,K+-ATPase subunits α (837 aas) and β (302 aas) of the blood fluke ().
Example: Na+,K+-ATPase subunits α and β of Schistosoma mansoni alpha, G4VGA0 beta, G4VTH6 [Animals (Platyhelminthes)]
Substrates: sodium(1+), potassium(1+)
Proteins: G4VGA0 - Putative na+/k+ atpase alpha subunit - Schistosoma mansoni (Blood fluke) - 3 TMS; G4VTH6 - Putative sodium/potassium-dependent atpase beta subunit - Schistosoma mansoni (Blood fluke) - 1 TMS

3.A.3.1.13  H+/K+-ATPase, ATP12A or ATP1AL1 of 1039 aas and 10 TMSs in a 2 + 2 + 6 TMS arrangement. It plays a role in myocardial relaxation (Knez et al. 2014), but also functions in airway surface liquid acidification which impaires airway host defenses in cells lacking or compromised for CFTR (TC# 3.A.1.202.1) (Shah et al. 2016). This non-gastric H+/K+ ATPase (ATP12A) is expressed in mammalian spermatozoa (Favia et al. 2022) and may be sodium ion sensitive (Abe et al. 2023). Its cryoEM structures are known, and the mechanism has been explained (Abe et al. 2023), providing insight into the molecular mechanism of the E2-E1 transition and cooperative Na+-binding in the NKA and other related cation pumps. .
Example: ATP12A of Homo sapiens [Animals]
Substrates: sodium(1+), potassium(1+), hydron
Protein: ATP12A (P54707) - Potassium-transporting ATPase alpha chain 2 - Homo sapiens (Human) - 7 TMS - Membrane / Multi-pass membrane protein

3.A.3.1.14  Na+/K+-ATPase of 1227 aas and 10 TMSs. Involved in cell signaling, volume regulation, and maintenance of electrochemical gradients (Morrill et al. 2016). Genomic analyses of the euryhaline model ciliate Paramecium duboscqui reveal adaptations to environmental salinity via changes in transporter gene expression (Fu et al. 2024).
Example: ATPase of Paramecium tetraurelia
Substrates: sodium(1+), potassium(1+)
Protein: Q6BGF7 - Na+K+ ATPase alpha subunit, putative - Paramecium tetraurelia - 8 TMS

3.A.3.1.15  Silkworm nerve Na+,K+-ATPase, α-subunit of 1009 aas and 10 TMSs (77% identical to the human ortholog). and the β-subunit of 326 aas and 1 TMS (30% identical to the human homolog). This ATPase, in contrast to mamalian ATPases, has high affinity for K+, but low affinity for Na+, suggesting that the β-subunit is responsible for the difference in Na+ affinity (Homareda et al. 2017). The Na+,K+-ATPase of Penaeus vannamei contributes to alkali-tolerance (Zhu et al. 2025).
Example: Na+,K+-ATPase of Bombyx mori (domestic silkworm)
Substrates: sodium(1+), potassium(1+)
Proteins: BAS22117.1 - Na,K-ATPase alpha-subunit - Bombyx mori - 8 TMS; BAS22118.1 - Na,K-ATPase beta-subunit - Bombyx mori - 1 TMS

3.A.3.1.16  ATPase, Na+/K+ transporting subunit alpha 4, ATP1A4, of 1029 aas and 10 TMSs. Alternatively spliced transcript variants, encoding different isoforms, have been identified. ATP1A4 is exclusively expressed in germ cells and sperm and is essential for male fertility as it interacts with signaling molecules in both raft and non-raft fractions of the sperm plasma membrane to regulate capacitation-associated signaling, hyperactivation, sperm-oocyte interactions, and activation. ATP1A4 activity and expression increase during capacitation, challenging the widely accepted dogma of sperm translational quiescence (Tiwari et al. 2022).
Example: ATP1A4 of Homo sapiens
Substrates: sodium(1+), potassium(1+)
Protein: NP_653300.2 - sodium/potassium-transporting ATPase subunit alpha-4 isoform 1 - Homo sapiens - 10 TMS

3.A.3.1.17  
Substrates: sodium(1+), potassium(1+)
Protein: Atpalpha (P13607) - Sodium/potassium-transporting ATPase subunit alpha - Drosophila melanogaster (Fruit fly) - 8 TMS - Cell membrane / Multi-pass membrane protein

3.A.3.1.18  
Substrates: sodium(1+), potassium(1+)
Protein: 8K1L_A

3.A.3.2.1  Plasma membrane Ca2+-ATPase (efflux), PMCA4 (Giacomello et al. 2013). The CD147 immunosupression protein interacts via its immunomodulatory domains with PMCA4 to bypass T-cell receptor proximal signaling and inhibit interleukin-2 (IL-2) expression (Supper et al. 2016). Deletion of residues 300 - 349, corresponding the the residues deleted in a natural splice variant (de Tezanos Pinto and Adamo 2006). The plasma membrane Ca2+ pump PMCA4z Is more active than splicing variant PMCA4x (Corradi et al. 2021).
Example: Plasma membrane Ca2+-translocating ATPase, PMCA4, of Homo sapiens (P23634) [Eukaryotes]
Substrates: calcium(2+)
Protein: ATP2B4 (P23634) - Plasma membrane calcium-transporting ATPase 4 - Homo sapiens (Human) - 10 TMS - Cell membrane / Multi-pass membrane protein
Structures: 1CFF, 2KNE
OMIM: 108732
PMIDs: 2137451, 1531651, 17974005, 16710414, 8700162, 2963820, 2966397, 8245032, 7989379, 10493800
Pfam: PF12424, PF00689, PF00690, PF00122, PF00702

3.A.3.2.2  Ca2+-ATPase, Pmc1 (uptake into vacuoles) (Espeso 2016).
Example: Vacuolar membrane Ca2+-translocating ATPase from Saccharomyces cerevisiae Pmc1 [Yeast]
Substrates: calcium(2+)
Protein: PMC1 (P38929) - Calcium-transporting ATPase 2 - Saccharomyces cerevisiae (strain ATCC 204508 / S288c) (Baker's yeast) - 11 TMS - Vacuole membrane / Multi-pass membrane protein
PMIDs: 7507493, 9169869, 14562106
Pfam: PF00689, PF00690, PF00122, PF00702

3.A.3.2.3  Ca2+-ATPase, Pmr1 (efflux) (also transport Mn2+ and Cd2+) (Lauer et al., 2008)
Example: Golgi Ca2+-ATPase Pmr1 of Saccharomyces cerevisiae [Eukaryotes]
Substrates: cadmium(2+), calcium(2+), manganese(2+)
Protein: PMR1 (P13586) - Calcium-transporting ATPase 1 - Saccharomyces cerevisiae (strain ATCC 204508 / S288c) (Baker's yeast) - 10 TMS - Golgi apparatus membrane / Multi-pass membrane protein
PMIDs: 2526682, 8896267, 9169869, 1325384, 14562106, 16847258
Pfam: PF00689, PF00690, PF00122, PF00702

3.A.3.2.4  Ca2+-ATPase of 905 aas and 10 TMSs, Pma1
Example: Putative Ca2+-ATPase of Synechocystis sp. pMA1 [Bacteria]
Substrates: calcium(2+)
Protein: pma1 (P37367) - Cation-transporting ATPase pma1 - Synechocystis sp. (strain ATCC 27184 / PCC 6803 / Kazusa) - 10 TMS - Cell membrane / Multi-pass membrane protein
PMIDs: 8263933, 8905231
Pfam: PF00689, PF00690, PF00122, PF00702

3.A.3.2.5  The Golgi Ca2+, Mn2+-ATPase, human SPCA1 or SPCA1a (secretory-pathway Ca2+-ATPases (SPCAs)), ATP2C1 or Hussy-28 (efflux) (the Hailey-Hailey disease protein) is involved in responses to Golgi stress, apoptosis and mid-gestational death (Okunade et al., 2007). SPCA1 transports Mn2+ from the cytosol into the Golgi lumen. Increasing Golgi Mn2+ transport increased cell viability upon Mn2+ exposure, supporting a role in the management of Mn2+-induced neurotoxicity (Mukhopadhyay and Linstedt, 2011). SPCA1 governs the stability of TMEM165 (TC# 2.A.106.2.2) in Hailey-Hailey disease (Roy et al. 2020). Loss of ATP2C1 leads to impaired Notch1 signalling; ATP2C1-loss could promote a mechanism by which NOTCH1 is endocytosed and degraded (Zonfrilli et al. 2023). Six cryo-EM structures of hSPCA1 in a series of intermediate states have revealed its near-complete conformational cycle (Wu et al. 2023). With the aid of molecular dynamics simulations, these structures offer a clear structural basis for Ca2+ entry and release in hSPCA1. hSPCA1 undergoes unique conformational changes during ATP binding and phosphorylation compared to other well-studied P-type II ATPases. In addition, a conformational distortion of the Ca2+-binding site induced by the separation of transmembrane helices 4L and 6 unveiling a distinct Ca2+ release mechanism. A structure of the long-sought CaE2P state of P-type IIA ATPases provided insight into the Ca2+ transport cycle (Wu et al. 2023). Structures of human SPCA1a in the ATP and Ca2+/Mn2+-bound (E1-ATP) state and the metal-free phosphorylated (E2P) state at 3.1- to 3.3-Å resolutions (Chen et al. 2023). The structures revealed that Ca2+ and Mn2+ share the same metal ion-binding pocket with similar but notably different coordination geometries in the transmembrane domain, corresponding to the second Ca2+-binding site in sarco/endoplasmic reticulum Ca2+-ATPase (SERCA).
Example: hSPCA1 of Homo sapiens [Animals]
Substrates: calcium(2+), manganese(2+)
Protein: ATP2C1 (P98194) - Calcium-transporting ATPase type 2C member 1 - Homo sapiens (Human) - 10 TMS - Golgi apparatus membrane / Multi-pass membrane protein
OMIM: 169600, 604384
PMIDs: 10615129, 10767338, 12707275, 10718198, 14702039, 15489334, 11124703, 11841554, 11874499
Pfam: PF00689, PF00690, PF00122, PF00702

3.A.3.2.6  Ca2+, Mn2+- ATPase (efflux) FungiPmr1 of Neurospora crassa
Substrates: calcium(2+), manganese(2+)
Protein: Q9UUX9 - Pmr1 - Neurospora crassa - 10 TMS - Membrane / Multi-pass membrane protein
PMIDs: 10712689, 12712197
Pfam: PF00689, PF00690, PF00122, PF00702